aluminosilicate
Sus scrofa, Comparative Toxicogenomics Database, MeSH C049037

Effects on cell and tissue processes:
- [Silicon Dioxide co-treated with aluminosilicate] results in decreased superoxide dismutase activity, in Serum (PMID 23904328)
